RHEA:55480: ent-cassadiene hydroxylase

Enzyme classification: EC 1.14.14.69, ent-cassadiene hydroxylase
Equation: ent-cassa-12,15-diene + 3 reduced [NADPH--hemoprotein reductase] + 3 O2 = ent-3beta-hydroxycassa-12,15-dien-2-one + 3 oxidized [NADPH--hemoprotein reductase] + 4 H2O + 3 H(+)
Left side:
- ent-cassa-12,15-diene: CHEBI:50060; formula C20H32, charge 0; SMILES C=CC1=CC[C@@H]2[C@H](CC[C@@H]3C(C)(C)CCC[C@@]23C)[C@@H]1C
- 3 x reduced [NADPH--hemoprotein reductase]: GENERIC:11964; reactive part FMNH2 (CHEBI:57618)
- 3 x O2 [dioxygen]: CHEBI:15379; formula O2, charge 0; SMILES O=O
Right side:
- ent-3beta-hydroxycassa-12,15-dien-2-one [ent-3β-hydroxycassa-12,15-dien-2-one]: CHEBI:138970; formula C20H30O2, charge 0; SMILES C=CC1=CC[C@@H]2[C@H](CC[C@@H]3C(C)(C)[C@H](O)C(=O)C[C@@]23C)[C@@H]1C
- 3 x oxidized [NADPH--hemoprotein reductase]: GENERIC:11965; reactive part FMN (CHEBI:58210)
- 3 x H(+) [hydron]: CHEBI:15378; formula H, charge 1; SMILES [H+]
- 4 x H2O [water]: CHEBI:15377; formula H2O, charge 0; SMILES O
Reaction SMILES (left to right): [H][C@@]12CC=C(C=C)[C@@H](C)[C@@]1([H])CC[C@]1([H])C(C)(C)CCC[C@@]21C.CC1=C(C)C=C2C(=C1)NC1=C(NC(=O)NC1=O)N2C[C@H](O)[C@H](O)[C@H](O)COP(=O)([O-])[O-].CC1=C(C)C=C2C(=C1)NC1=C(NC(=O)NC1=O)N2C[C@H](O)[C@H](O)[C@H](O)COP(=O)([O-])[O-].CC1=C(C)C=C2C(=C1)NC1=C(NC(=O)NC1=O)N2C[C@H](O)[C@H](O)[C@H](O)COP(=O)([O-])[O-].O=O.O=O.O=O>>[H][C@@]12CC=C(C=C)[C@@H](C)[C@@]1([H])CC[C@]1([H])C(C)(C)[C@H](O)C(=O)C[C@@]21C.CC1=C(C)C=C2C(=C1)/N=C1/C(=O)[N-]C(=O)N=C1N2C[C@H](O)[C@H](O)[C@H](O)COP(=O)([O-])[O-].CC1=C(C)C=C2C(=C1)/N=C1/C(=O)[N-]C(=O)N=C1N2C[C@H](O)[C@H](O)[C@H](O)COP(=O)([O-])[O-].CC1=C(C)C=C2C(=C1)/N=C1/C(=O)[N-]C(=O)N=C1N2C[C@H](O)[C@H](O)[C@H](O)COP(=O)([O-])[O-].[H]O[H].[H]O[H].[H]O[H].[H]O[H].[H+].[H+].[H+]
Status: approved, chemically balanced.
Cross-references: MetaCyc RXN-18943; MetaCyc RXN-19373; KEGG R11981
Comment: Multi-step reaction: RHEA:55484 + RHEA:55488 + RHEA:55492 RHEA:55484 + RHEA:55496 + RHEA:55500

Enzymes curated in Swiss-Prot (1 proteins, 1 organisms):
- Oryza sativa subsp. japonica (Rice): CYP71Z7, Ent-cassadiene hydroxylase (Q6YV88; experimental; PMID:25758958)

Literature: PMID:25758958, PMID:21985968
